Pentose phosphate pathway in Mycolicibacterium smegmatis (strain ATCC 700084 / mc(2)155) (Mycobacterium smegmatis)

Class: Carbohydrate degradation

Sub-pathway: D-glyceraldehyde 3-phosphate and beta-D-fructose 6-phosphate from D-ribose 5-phosphate and D-xylulose 5-phosphate (non-oxidative stage)
Step 2 of 3: Transaldolase, gene tal (MSMEG_3102), UniProt A0QWX9, EC 2.2.1.2
  D-sedoheptulose 7-phosphate + D-glyceraldehyde 3-phosphate = D-erythrose 4-phosphate + beta-D-fructose 6-phosphate [RHEA:17053]
  Location: Cytoplasm
  Evidence for the pathway: by sequence model

Sub-pathway: D-ribulose 5-phosphate from D-glucose 6-phosphate (oxidative stage)
Step 1 of 3: Glucose-6-phosphate 1-dehydrogenase, gene zwf (MSMEG_0314), UniProt A0QP90, EC 1.1.1.49
  D-glucose 6-phosphate + NADP(+) = 6-phospho-D-glucono-1,5-lactone + NADPH + H(+) [RHEA:15841]
  Function: Catalyzes the oxidation of glucose 6-phosphate to 6-phosphogluconolactone.
  Evidence for the pathway: by sequence model
